Biosynthesis of amino acids (SABIO-RK pathway) (part 2 of 2)

95. L-Aspartate + 2-Oxoglutarate <-> L-Glutamate + Oxaloacetate
   aspartate transaminase (EC 2.6.1.1): Arabidopsis thaliana ASP5 (P46248), ASP1 (P46643), ASP3 (P46644), ASP2 (P46645), PAT (Q9SIE1); Avena sativa; Bacillus brevis; Bacillus sp. P23034; Escherichia coli aspC (P00509); Homo sapiens GOT1 (P17174); Lupinus albus; Megathyrsus maximus; Methanococcus aeolicus; Mustela vison; Panicum miliaceum pcAAT2 (Q42391), Q42425, pmAAT1 (Q43057), pmAAT3 (Q43305); Petunia hybrida PPA-AT (E9L7A5); Pinus pinaster AAT (Q5F4K8); Rattus norvegicus Got2 (P00507), Got1 (P13221); Rattus rattus Got2 (P00507), Got1 (P13221); Rhizobium meliloti aatB (Q06191); Sus scrofa; Thermus thermophilus aspC (Q56232)
   tyrosine transaminase (EC 2.6.1.5): Trypanosoma cruzi P33447
   aromatic-amino-acid transaminase (EC 2.6.1.57): Bacillus brevis
   branched-chain-amino-acid transaminase (EC 2.6.1.42): Bacillus brevis
   4-aminobutyrate transaminase (EC 2.6.1.19): Escherichia coli gabT (P22256), puuE (P50457)
   2-aminoadipate transaminase (EC 2.6.1.39): Thermus thermophilus lysN (Q72LL6)
   activators (+): L-Glutamine; cis-Aconitate; trans-Aconitate
   inhibitors (-): Fumarate; Glutarate; Isocitrate; L-2-Amino-5-methoxy-5-oxopentanoic acid; L-Cysteate; L-Glutamine; Malate; Maleate; Succinate; trans-Aconitate
   cofactors: Pyridoxal phosphate
96. Phosphoenolpyruvate + Shikimate 3-phosphate <-> Phosphate + 5-O-(1-Carboxyvinyl)-3-phosphoshikimate
   3-phosphoshikimate 1-carboxyvinyltransferase (EC 2.5.1.19): Bacillus subtilis aroA (P20691); Escherichia coli aroA (P0A6D3); Streptococcus pneumoniae aroA (Q9S400)
   activators (+): K+; NH4+; NH4Cl
   inhibitors (-): Glyphosate
97. L-Glutamine + Chorismate <-> Pyruvate + L-Glutamate + Anthranilate
   anthranilate synthase (EC 4.1.3.27): Arabidopsis thaliana ASA1 (P32068), ASB1 (Q42565); Catharanthus roseus asa (Q9AW95); Escherichia coli trpE (P00895), trpGD (P00904); Pseudomonas putida trpE (P20579), pabA (Q88QR8); Saccharomyces cerevisiae TRP2 (P00899), TRP3 (P00937); Salmonella typhimurium trpE (P00898), trpGD (P00905)
   inhibitors (-): Iodoacetic acid; L-Tryptophan; Tryptophan
   cofactors: Mg2+
98. ATP + H2O + L-Aspartate + L-Glutamine <-> L-Asparagine + L-Glutamate + Diphosphate + AMP
99. LL-2,6-Diaminoheptanedioate <-> meso-2,6-Diaminoheptanedioate
   diaminopimelate epimerase (EC 5.1.1.7): Escherichia coli dapF (P0A6K1); Mycobacterium tuberculosis dapF (P9WP19); Thermotoga maritima dapF (Q9X1L0)
100. Pyruvate + 2-Oxobutyrate <-> CO2 + (S)-2-Aceto-2-hydroxybutanoate
   acetolactate synthase (EC 2.2.1.6): Escherichia coli ilvM (P0ADG1), ilvG (P0DP90)
101. Pyruvate + H2O + Acetyl-CoA <-> Coenzyme A + D-Citramalate
   2-isopropylmalate synthase (EC 2.3.3.13): Mycobacterium tuberculosis leuA (P9WQB3)
102. Pyruvate + ATP <-> Phosphoenolpyruvate + ADP
   pyruvate kinase (EC 2.7.1.40): Amycolatopsis methanolica A0A076MW80; Arabidopsis thaliana PKP3 (Q93Z53), PKP2 (Q9FLW9), PKP1 (Q9LIK0); Bos taurus PKM (B3IVN4), PKLR (Q1JPG7); Brassica napus; Canis familiaris; Chlamydia trachomatis pyk (B0B7Q0); Columba livia; Coprinopsis lagopus; Corynebacterium glutamicum pyk (Q46078); Cupriavidus necator; Escherichia coli pykF (P0AD61); Homo sapiens PKM (P14618), PKLR (P30613); Lactococcus lactis subsp. cremoris pyk (A2RKA3); Lactococcus lactis subsp. lactis pyk (Q07637); Mucor rouxii; Mus musculus Pkm (P52480), Pklr (P53657); Mustela vison; Oryctolagus cuniculus PKM (P11974); Plasmodium falciparum; Rattus norvegicus Pklr (B1WBN9), Pkm (P11980), Pklr (P12928); Ricinus communis Q43117; Saccharomyces cerevisiae CDC19 (P00549), PCK1 (P10963), PYK2 (P52489); Saccharomyces pastorianus; Schistosoma mansoni; Spinacia oleracea; Streptococcus mutans; Streptococcus sanguis; Synechococcus elongatus; Toxoplasma gondii; Trachemys scripta; Trichomonas vaginalis TVAG_015950 (A2DP65), TVAG_373720 (A2FQR3); Trypanosoma brucei PYK1 (P30615), PYK2 (P30616); Trypanosoma cruzi; Ustilago maydis UMAG_00157 (A0A0D1E735); Zapus hudsonius; Zymomonas mobilis ZMO0152 (Q5NR78)
   activators (+): 2,3-Bisphosphoglycerate; 2-(2-Cyanoethenyl)-3-(1-pyrrolyl)-4,6-dimethylthieno[2,3-b]pyridine; 2-Deoxy-D-glucose 6-phosphate; 2-Deoxy-D-ribose 5-phosphate; 2-Hydroxy-5-(pyrimidine-4-yl)-6-[4-(trifluoromethyl)phenyl]-3-pyridinecarbonitrile; 5-Phospho-alpha-D-ribose 1-diphosphate; 6-Phosphogluconate; AMP; Aspartate; Citrate; Co2+; D-Arabinose 5-phosphate; D-Erythrose 4-phosphate; D-Fructose 1,6-bisphosphate; D-Fructose 6-phosphate; D-Galactose 6-phosphate; D-Glucosamine 6-phosphate; D-Glucose 6-phosphate; D-Mannose 6-phosphate; D-Ribose 1,5-bisphosphate; D-Ribose 5-phosphate; D-Ribulose 5-phosphate; D-Sedoheptulose 1,7-bisphosphate; D-Sedoheptulose 7-phosphate; D-Tagatose 1,6-bisphosphate; D-Tagatose 6-phosphate; D-Xylulose 5-phosphate; FDP; Fructose 1,6-bisphosphate; Fructose 1-phosphate; Fructose 2,6-bisphosphate; Fructose 6-phosphate; Glucose 1,6-bisphosphate; Glucose 1-phosphate; Glucose 6-phosphate; Glyceraldehyde 3-phosphate; Glycerate 3-phosphate; Glycerone phosphate; L-Aspartate; Mg2+; Mn2+; Phosphate; Ribose 5-phosphate; Ribulose 1,5-bisphosphate; alpha-Glycerol phosphate
   inhibitors (-): (E)-3-Cyanophosphoenolpyruvate; (E)-Phosphoenol-2-ketobutyrate; (Z)-Phosphoenol-2-ketobutyrate; 1-Hydroxycyclopropane carboxylic acid; 2,3-Bisphosphoglycerate; 2-Oxoglutarate; 2-Phospho-D-glycerate; 2-Phosphoglycolate; 3'-Isopropyl-3,5-diiodo-L-thyronine; 3,3'5-Triiodothyropropionic acid; AMP; Alanine; Ba2+; Ca2+; Chloroquine; Citrate; CrATP; Cu2+; D-Phospholactate; Diphosphate; Fructose 1,6-bisphosphate; GTP; Glutamate; Glycerate 3-phosphate; Hycanthone; Isocitrate; L-Alanine; L-Glutamate; L-Phenylalanine; L-Phospholactate; L-Thyroxine; Malate; Maleate; Mg2+; NaCl; Ni2+; Oxalate; Phenethylbiguanide; Phenylalanine; Phosphate; Potassium sulfate; Quercetin; Rutin; Triiodothyronine; Tromethamine; Zn2+
   cofactors: Co2+; Fructose 1,6-bisphosphate; Glucose 6-phosphate; K+; Mg2+; Mn2+; NH4+
103. L-Serine + (3-Indolyl)-glycerol phosphate <-> D-Glyceraldehyde 3-phosphate + H2O + L-Tryptophan
   tryptophan synthase (EC 4.2.1.20): Escherichia coli trpA (P0A877), trpB (P0A879)
104. L-Serine <-> Pyruvate + NH3
   diaminopropionate ammonia-lyase (EC 4.3.1.15): Escherichia coli ygeX (P66899); Salmonella typhimurium dpaL (P40817)
   L-serine ammonia-lyase (EC 4.3.1.17): Delftia sp. dthadh (B2DFG5); Escherichia coli tdcB (P0AGF6); Homo sapiens SDS (P20132), SDSL (Q96GA7); Rattus norvegicus Sds (P09367); Schizosaccharomyces pombe sry1 (O59791)
   tryptophanase (EC 4.1.99.1): Proteus vulgaris tnaA (P28796)
   threonine synthase (EC 4.2.3.1): Escherichia coli thrC (P00934)
   activators (+): AMP; Reduced glutathione
   cofactors: Pyridoxal phosphate
105. L-Serine + Acetyl-CoA <-> Coenzyme A + O-Acetyl-L-serine
   serine O-acetyltransferase (EC 2.3.1.30): Arabidopsis thaliana SAT3 (Q39218), SAT5 (Q42538), SAT1 (Q42588), SAT2 (Q8S895), SAT4 (Q8W2B8); Escherichia coli cysE (P0A9D4), cysE (P0A9D5), cysE (P0A9D6); Haemophilus influenzae cysE (P43886); Trypanosoma cruzi SAT (Q9BKB1)
   Acyltransferases (EC 2.3.1): Schizosaccharomyces pombe cys2 (Q10341)
   inhibitors (-): Cysteine; Glycine; L-Cysteine; S-Methyl-L-cysteine; desulfo-CoA
106. L-Serine + (3-Indolyl)-glycerol phosphate <-> H2O + L-Tryptophan + Glyceraldehyde 3-phosphate
   tryptophan synthase (EC 4.2.1.20): Thermotoga maritima
107. L-Serine + L-Homocysteine <-> H2O + L-Cystathionine
   cystathionine beta-synthase (EC 4.2.1.22): Aeropyrum pernix; Homo sapiens CBS (P35520); Rattus norvegicus; Saccharomyces cerevisiae
   activators (+): S-Adenosyl-L-methionine
   cofactors: Pyridoxal phosphate
108. NADP+ + Prephenate <-> H+ + NADPH + CO2 + 3-(4-Hydroxyphenyl)pyruvate
   prephenate dehydrogenase (NADP+) (EC 1.3.1.13): Vigna radiata
   arogenate dehydrogenase (NADP+) (EC 1.3.1.78): Arabidopsis thaliana TYRAAT2 (Q9LMR3)
   inhibitors (-): p-Hydroxymercuribenzoate
109. NAD+ + Prephenate <-> NADH + H+ + CO2 + 3-(4-Hydroxyphenyl)pyruvate
   prephenate dehydrogenase (EC 1.3.1.12): Escherichia coli; Pseudomonas aeruginosa
   inhibitors (-): L-Tyrosine
110. Prephenate <-> H2O + CO2 + Phenylpyruvate
   prephenate dehydratase (EC 4.2.1.51): Amycolatopsis methanolica pheA (Q44104); Arabidopsis thaliana ADT6 (Q9SGD6); Corynebacterium glutamicum pheA (P10341); Escherichia coli pheA (P0A9J8); Methanocaldococcus jannaschii pheA (Q58054); Mycobacterium tuberculosis pheA (P9WIC3); Pseudomonas aeruginosa pheC (Q01269), pheA (Q9HZ67)
   arogenate dehydratase (EC 4.2.1.91): Pantoea agglomerans
   activators (+): Tyrosine
   inhibitors (-): L-Arogenate; L-Phenylalanine; Phenylalanine
111. ATP + L-Aspartate + NH3 <-> L-Asparagine + Diphosphate + AMP
112. ATP + L-Aspartate + L-Citrulline <-> Diphosphate + AMP + N(omega)-(L-Arginino)succinate
   argininosuccinate synthase (EC 6.3.4.5): Bos taurus ASS1 (P14568); Homo sapiens ASS1 (P00966); Rattus norvegicus; Sus scrofa
   inhibitors (-): ADP
113. ATP + L-Aspartate <-> ADP + 4-Phospho-L-aspartate
   aspartate kinase (EC 2.7.2.4): Arabidopsis thaliana AK2 (O23653), AKHSDH2 (O81852), AK1 (Q9LYU8), AK3 (Q9S702), AKHSDH1 (Q9SA18); Daucus carota P37142; Escherichia coli thrA (P00561), lysC (P08660); Pseudomonas stutzeri ask (A4VFY3), lysC (A4VJB4); Saccharomyces cerevisiae HOM3 (P10869); Streptococcus mutans; Thermus thermophilus ask (P61489)
   activators (+): Alanine; Cysteine; Isoleucine; Leucine; Serine; Valine
   inhibitors (-): KCl; L-Lysine; L-Threonine; Leucine; Lysine; NaCl; S-Adenosyl-L-methionine; Threonine
114. L-Aspartate <-> L-Alanine + CO2
   cystathionine gamma-lyase (EC 4.4.1.1): Treponema denticola
115. H2O + Acetyl-CoA + 2,3,4,5-Tetrahydrodipicolinate <-> Coenzyme A + N-Acetyl-L-2-amino-6-oxopimelate
116. NAD+ + Isocitrate <-> NADH + H+ + CO2 + 2-Oxoglutarate
   isocitrate dehydrogenase (NAD+) (EC 1.1.1.41): Acetobacter peroxydans; Acrididae; Bifidobacterium longum; Bos taurus IDH3B (O77784), IDH3A (P41563), IDH3G (Q58CP0); Brassica napus; Columba sp.; Escherichia coli; Homo sapiens IDH3B (O43837), IDH3A (P50213), IDH3G (P51553); Hydrogenobacter thermophilus; Lucilia sericata; Oncorhynchus mykiss; Phycomyces blakesleeanus; Pisum sativum; Rattus norvegicus Idh3g (P41565), Idh3B (Q68FX0), Idh3a (Q99NA5); Rhodomicrobium vannielii Rvan_1989 (E3I1D3); Solanum tuberosum; Streptococcus suis; Sus scrofa IDH3G (P41566), IDH3A (P56471), IDH3B (P56472); Teladorsagia circumcincta; Xenopus laevis
   isocitrate dehydrogenase (NADP+) (EC 1.1.1.42): Acidithiobacillus thiooxidans; Escherichia coli icd (P08200); Streptomyces lividans; Sulfolobus solfataricus; Thermus thermophilus
   homoisocitrate dehydrogenase (EC 1.1.1.87): Thermus thermophilus
   activators (+): 2',3'-dideoxy-ADP; 2'-O-methyl-ADP; 2-NH2-ADP; 3',5'-Cyclic AMP; 3'-deoxy-ADP; 7-Deazaadenosine 5'-diphosphate; ADP; ADP-alpha-S; ADP-amide; ADP-beta-S; AMP; AMP-PNP; ATP; Ca2+; Citrate; D-ara-ADP; Tricarballylate; dADP
   inhibitors (-): ATP; Adenylyl imidodiphosphate; Formycin 5'-diphosphate; NADH; NADPH; Oxaloacetate; Sulfate; alpha-ADP
   cofactors: Cd2+; Mg2+; Mn2+; Na+
117. NADP+ + Isocitrate <-> H+ + NADPH + CO2 + 2-Oxoglutarate
   isocitrate dehydrogenase (NADP+) (EC 1.1.1.42): Acidithiobacillus thiooxidans; Archaeoglobus fulgidus icd (O29610), icd (P08200); Bacillus subtilis icd (P39126); Bifidobacterium longum; Bos taurus IDH1 (Q9XSG3); Escherichia coli icd (O29610), icd (P08200); Halobacterium volcanii icd (D4GU92); Homo sapiens IDH1 (O75874), IDH2 (P48735); Mycobacterium tuberculosis; Oryctolagus cuniculus IDH1 (G1SI20); Pisum sativum Q6R6M7; Plasmodium falciparum PF3D7_1345700 (Q8I6T2); Rattus norvegicus Idh2 (P56574); Rattus rattus Idh1 (P41562), Idh2 (P56574); Rhodomicrobium vannielii Rvan_1989 (E3I1D3); Saccharomyces cerevisiae IDP1 (P21954), IDP2 (P41939); Streptococcus suis; Streptomyces lividans; Sulfolobus solfataricus; Sus scrofa IDH2 (P33198); Teladorsagia circumcincta; Yarrowia lipolytica YALI0_F04095g (Q6C2Y4); Zea mays
   activators (+): Fab ID7; L-Aspartate; L-Glutamate; L-Glutamine; Magnesium chloride; Mg2+; Mn2+
   inhibitors (-): ATP; Adenosine 2',5'-bisphosphate; Ca2+; Citrate; Fab ID7; Fumarate; L-Glutamine; NAD+; NADH; Oxaloacetate; Reduced glutathione; Succinate; Tricarballylate; cis-Aconitate; trans-Aconitate
   cofactors: Cd2+; Co2+; Mg2+; Mn2+; Zn2+
118. 5-(5-Phospho-D-ribosylaminoformimino)-1-(5-phosphoribosyl)-imidazole-4-carboxamide <-> N-(5'-Phospho-D-1'-ribulosylformimino)-5-amino-1-(5''-phospho-D-ribosyl)-4-imidazolecarboxamide
   1-(5-phosphoribosyl)-5-[(5-phosphoribosylamino)methylideneamino]imidazole-4-carboxamide isomerase (EC 5.3.1.16): Escherichia coli hisA (P10371); Streptomyces coelicolor priA (P16250); Thermotoga maritima hisA (Q9X0C7)
119. ATP + 3-Phospho-D-glycerate <-> ADP + 3-Phospho-D-glyceroyl phosphate
   phosphoglycerate kinase (EC 2.7.2.3): Abramis brama; Acidovorax facilis; Beta vulgaris; Bos taurus PGK1 (Q3T0P6); Columba livia; Dromaius novae-hollandiae; Entamoeba histolytica EHI_188180 (C4M192); Equus caballus PGK1 (P00559); Escherichia coli pgk (P0A799); Gallus gallus PGK (P51903); Homo sapiens PGK1 (P00558); Lutjanus campechanus; Macropus fuliginosus; Macropus giganteus; Methanothermus fervidus pgk (P20971); Mus musculus Pgk2 (P09041), Pgk1 (P09411); Nitrosolobus multiformis; Nitrosolobus sp.; Nitrosospira sp. cbbK (Q4JDH2), Q4JDH3; Nitrosovibrio sp. cbbK (Q4JDG9), cbbK (Q4JDH0), cbbK (Q4JDH1); Oncorhynchus mykiss; Oryctolagus cuniculus; Ovis aries; Plasmodium falciparum; Pseudocheirus peregrinus; Pyrococcus woesei pgk (P61884); Rattus norvegicus Pgk1 (P16617); Saccharomyces cerevisiae PGK1 (P00560); Salmo trutta; Spinacia oleracea P29409; Sulfolobus solfataricus pgk (P50317); Sus scrofa PGK1 (Q7SIB7); Thermotoga maritima pgk/tpi (P36204); Thylogale billardieri; Trichosurus vulpecula; Turbatrix aceti; Vombatus ursinus; Zymomonas mobilis pgk (P09404)
   phosphoglycerate kinase (GTP) (EC 2.7.2.10): Entamoeba histolytica
   activators (+): Mg2+; Phosphate; Sulfate
   inhibitors (-): 2,3-Bisphosphoglycerate; 2-(p-Sulphophenylazo)-1,8-dihydroxy-3,6,-naphthalene disulphonic acid; AMP; Adenosine; Chloroquine; Hexametaphosphate; Hydroxyethylidene bisphosphonic acid; Iodoacetic acid; Mg2+; Phenylglyoxal; Phosphate; Sulfate
   cofactors: Mg2+
120. 3-Phospho-D-glycerate <-> 2-Phospho-D-glycerate
   phosphoglycerate mutase (2,3-diphosphoglycerate-dependent) (EC 5.4.2.11): Escherichia coli gpmA (P62707); Gallus gallus; Mus musculus; Oryctolagus cuniculus; Saccharomyces cerevisiae GPM1 (P00950); Schizosaccharomyces pombe gpm1 (P36623); Sus scrofa; Thermoplasma acidophilum Ta1347 (Q9HIJ2); Zymomonas mobilis gpmA (P30798)
   phosphoglycerate mutase (2,3-diphosphoglycerate-independent) (EC 5.4.2.12): Archaeoglobus fulgidus apgM1 (O28523); Bacillus subtilis; Brugia malayi; Caenorhabditis elegans; Escherichia coli gpmI (P37689); Geobacillus stearothermophilus; Onchocerca volvulus; Plasmodium falciparum; Triticum aestivum; Trypanosoma brucei PGAM (Q9NG18); Ustilago maydis UMAG_05339 (A0A0D1CH83); Zea mays P30792
   activators (+): 2,3-Bisphospho-D-glycerate; 2,3-Bisphosphoglycerate; Mn2+
   inhibitors (-): Vanadate
   cofactors: 2,3-Bisphospho-D-glycerate; 2,3-Bisphosphoglycerate
121. NAD+ + 3-Phospho-D-glycerate <-> NADH + H+ + 3-Phosphohydroxypyruvate
   phosphoglycerate dehydrogenase (EC 1.1.1.95): Arabidopsis thaliana PGDH2 (O04130), PGDH1 (O49485), PGDH3 (Q9LT69); Escherichia coli serA (P0A9T0); Homo sapiens PHGDH (O43175)
122. H2O + Phosphoribosyl-AMP <-> 5-(5-Phospho-D-ribosylaminoformimino)-1-(5-phosphoribosyl)-imidazole-4-carboxamide
123. ATP + D-Ribose 5-phosphate <-> AMP + 5-Phospho-alpha-D-ribose 1-diphosphate
   ribose-phosphate diphosphokinase (EC 2.7.6.1): Bacillus subtilis prs (P14193); Escherichia coli prs (P0A717); Homo sapiens PRPS1 (P60891); Methanocaldococcus jannaschii prs (Q58761); Mycobacterium tuberculosis prs (P9WKE3); Rattus norvegicus Prpsap2 (O08618), Prps2 (P09330), Prps1 (P60892), Prpsap1 (Q63468); Salmonella typhimurium prs (P0A1V6); Spinacia oleracea PRS4 (Q9XGA1)
   activators (+): Mg2+; Phosphate
   inhibitors (-): ADP; Ca2+; GDP; alpha,beta-Methylene ATP
   cofactors: Mg2+; Mn2+; Phosphate
124. D-Ribose 5-phosphate <-> D-Ribulose 5-phosphate
   glucose-6-phosphate isomerase (EC 5.3.1.9): Lactobacillus casei
   ribose-5-phosphate isomerase (EC 5.3.1.6): Escherichia coli rpiA (P0A7Z0), rpiB (P37351); Mycobacterium tuberculosis rpiB (P9WKD7); Saccharomyces cerevisiae RKI1 (Q12189); Spinacia oleracea Q8RU73
   activators (+): Ethylamine
   inhibitors (-): 3-Phospho-D-glycerate; 4-Phospho-D-erythronate; Arabinose 5-phosphate; D-5-Phosphoribonic acid; D-Allose 6-phosphate; D-Arabinose 5-phosphate; D-Erythronic acid; D-Erythrose 4-phosphate; D-Psicose 6-phosphate; D-Xylulose 5-phosphate; Erythrose-4-phosphate; Fructose 6-phosphate; Malonate; Phosphate
125. 2 NAD+ + H2O + L-Histidinol <-> 2 NADH + 2 H+ + L-Histidine
   histidinol dehydrogenase (EC 1.1.1.23): Salmonella typhimurium hisD (P10370)
126. Glycerate 3-phosphate + NAD+ <-> NADH + H+ + 3-Phosphohydroxypyruvate
   phosphoglycerate dehydrogenase (EC 1.1.1.95): Escherichia coli serA (P0A9T0); Homo sapiens
   inhibitors (-): Serine
127. Phosphoenolpyruvate + H2O + D-Erythrose 4-phosphate <-> Phosphate + 2-Dehydro-3-deoxy-D-arabino-heptonate 7-phosphate
   3-deoxy-7-phosphoheptulonate synthase (EC 2.5.1.54): Escherichia coli aroG (P0AB91); Mycobacterium tuberculosis aroG (O53512); Pyrococcus furiosus; Vigna radiata
   3-deoxy-8-phosphooctulonate synthase (EC 2.5.1.55): Escherichia coli kdsA (P0A715)
   activators (+): Mn2+
   inhibitors (-): Caffeate; L-Arogenate; Prephenate
   cofactors: Co2+; Cu2+; Mn2+; Zn2+
128. beta-D-Fructose 1,6-bisphosphate <-> D-Glyceraldehyde 3-phosphate + Glycerone phosphate
   fructose-bisphosphate aldolase (EC 4.1.2.13): Oryctolagus cuniculus ALDOA (P00883); Rattus norvegicus; Saccharomyces cerevisiae
129. D-Glyceraldehyde 3-phosphate + Phosphate + NAD+ <-> NADH + H+ + 3-Phospho-D-glyceroyl phosphate
   glyceraldehyde-3-phosphate dehydrogenase (phosphorylating) (EC 1.2.1.12): Entamoeba histolytica EHI_008200;EHI_167320;EHI_187020 (C4LVR9); Geobacillus stearothermophilus gap (P00362); Homo sapiens GAPDH (P04406); Jaculus orientalis P80534; Lactococcus lactis subsp. cremoris; Lactococcus lactis subsp. lactis; Mus musculus Gapdh (P16858); Oncorhynchus mykiss gapdh (O42259); Oryctolagus cuniculus GAPDH (P46406); Oryza sativa GAPC1 (Q0J8A4); Plasmodium falciparum; Rattus norvegicus Gapdh (P04797); Saccharomyces cerevisiae TDH2 (P00358), TDH3 (P00359), TDH1 (P00360); Spinacia oleracea; Streptococcus mutans gapC (Q8DVV3); Streptomyces arenae; Ustilago maydis GAPD (P09317); Zymomonas mobilis gap (P09316)
   glyceraldehyde-3-phosphate dehydrogenase (NAD(P)+) (phosphorylating) (EC 1.2.1.59): Bacillus subtilis gapB (O34425); Methanothermus fervidus gap (P10618); Synechocystis sp.
   glyceraldehyde-3-phosphate dehydrogenase (NADP+) (phosphorylating) (EC 1.2.1.13): Spinacia oleracea GAPB (P12860), GAPA (P19866)
   activators (+): Mg2+
   inhibitors (-): ADP; ADPribose; AMP; ATP; Phosphocreatine
130. D-Glyceraldehyde 3-phosphate <-> Glycerone phosphate
   triose-phosphate isomerase (EC 5.3.1.1): Clostridium perfringens tpiA (Q8XKU1); Deinococcus radiodurans tpiA (Q9RUP5); Entamoeba histolytica TPI (O02611); Equus caballus; Escherichia coli tpiA (P0A858); Gallus gallus TPI1 (P00940); Gemmata obscuriglobus A0A0M3KL18; Helicobacter pylori tpiA (P56076); Homo sapiens TPI1 (P60174); Mus musculus Tpi1 (P17751); Nostoc punctiforme tpiA (B2JA20); Oryctolagus cuniculus TPI1 (P00939); Oryza sativa TPI (P48494); Plasmodium falciparum TPI (Q07412); Rattus norvegicus Tpi1 (P48500); Saccharomyces cerevisiae TPI1 (P00942); Streptomyces coelicolor tpiA (Q9Z520); Sulfolobus solfataricus tpiA (Q97VM8); Trypanosoma P04789, P52270; Trypanosoma brucei brucei P04789; Trypanosoma cruzi P52270; Ustilago maydis UMAG_03299 (A0A0D1DYK6)
   activators (+): Mg2+
   inhibitors (-): 2-Phosphoglycolate; ADP; AMP; ATP; Arsenate; Glycerate 3-phosphate; Phosphoenolpyruvate; Phosphoglycolohydroxamate; sn-Glycerol 3-phosphate
131. L-Threonine <-> Glycine + Acetaldehyde
   low-specificity L-threonine aldolase (EC 4.1.2.48): Arabidopsis thaliana THA2 (Q9FPH3); Saccharomyces cerevisiae GLY1 (P37303)
   glycine hydroxymethyltransferase (EC 2.1.2.1): Plasmodium vivax A5K8L9
   cofactors: Pyridoxal phosphate
132. L-Threonine <-> NH3 + 2-Oxobutyrate
   L-serine ammonia-lyase (EC 4.3.1.17): Rattus norvegicus Sds (P09367)
   threonine ammonia-lyase (EC 4.3.1.19): Arabidopsis thaliana OMR1 (Q9ZSS6); Bacillus subtilis ilvA (P37946); Escherichia coli tdcB (P0AGF6); Homo sapiens SDS (P20132), SDSL (Q96GA7); Salmonella typhimurium tdcB (P11954)
   activators (+): AMP; CMP; K+; Reduced glutathione; Valine
   inhibitors (-): Isoleucine
   cofactors: Pyridoxal phosphate
133. H2O + L-Cystathionine <-> L-Cysteine + NH3 + 2-Oxobutyrate
   cystathionine gamma-lyase (EC 4.4.1.1): Bacillus subtilis mccB (O05394); Homo sapiens CTH (P32929); Mus musculus Cth (Q8VCN5)
   inhibitors (-): Aminoethoxyvinylglycine; beta,beta,beta-Trifluoroalanine
   cofactors: Pyridoxal phosphate
134. H2O + L-Cystathionine <-> Pyruvate + NH3 + L-Homocysteine
   dimethylpropiothetin dethiomethylase (EC 4.4.1.3): Arabidopsis thaliana At3g57050 (P53780); Bacillus sp.; Escherichia coli metB (P00935); Lactobacillus delbrueckii subsp. bulgaricus patC (Q8KVU4); Streptococcus anginosus lcd (Q8L0M8); Streptococcus gordonii lcd (Q8G9F6); Streptococcus mutans; Streptococcus oralis lcd (Q8G9F7); Streptococcus salivarius lcd (Q8G9F8); Streptococcus sobrinus lcd (Q8G9F5); Synechocystis sp. Q9ZHG9
   cysteine-S-conjugate beta-lyase (EC 4.4.1.13): Pelagibacter ubique metC (Q4FME3); Thermotoga maritima aar (Q9X0Z7); Wolbachia pipientis aar (Q73GL9)
   inhibitors (-): Aminoethoxyvinylglycine; Iodoacetamide; N-Ethylmaleimide
   cofactors: Pyridoxal phosphate
135. NAD+ + L-Proline <-> NADH + H+ + (S)-1-Pyrroline-5-carboxylate
   pyrroline-5-carboxylate reductase (EC 1.5.1.2): Arabidopsis thaliana PROC1 (P54904); Homo sapiens PYCR2 (Q96C36); Pisum sativum PROC (Q04708); Pseudomonas aeruginosa; Rattus norvegicus Pycr3 (Q5PQJ6), Pycr2 (Q6AY23)
   inhibitors (-): 3,5-Dichloropyridyl-aminomethylenebisphosphonic acid; NADP+
136. L-Proline + NADP+ <-> H+ + NADPH + (S)-1-Pyrroline-5-carboxylate
   pyrroline-5-carboxylate reductase (EC 1.5.1.2): Arabidopsis thaliana PROC1 (P54904); Homo sapiens PYCR2 (Q96C36); Pisum sativum PROC (Q04708); Pseudomonas aeruginosa; Rattus norvegicus
   inhibitors (-): 3,5-Dichloropyridyl-aminomethylenebisphosphonic acid
137. 5-O-(1-Carboxyvinyl)-3-phosphoshikimate <-> Phosphate + Chorismate
   chorismate synthase (EC 4.2.3.5): Neurospora crassa aro-2 (Q12640)
   cofactors: NADPH; Riboflavin-5-phosphate
138. meso-2,6-Diaminoheptanedioate <-> L-Lysine + CO2
   diaminopimelate decarboxylase (EC 4.1.1.20): Escherichia coli lysA (P00861); Methanocaldococcus jannaschii lysA (Q58497); Staphylococcus aureus lysA (Q5HG20); Vibrio vulnificus A0A3Q0L347
   inhibitors (-): 1,6-Diaminohexane; 1,7-Diaminoheptane; Adipate; Azelaic acid; Cadaverine; Hexanoate
   cofactors: Pyridoxal phosphate
139. H2O + NADP+ + meso-2,6-Diaminoheptanedioate <-> H+ + NADPH + NH3 + L-2-Amino-6-oxoheptanedioate
140. (S)-2-Aceto-2-hydroxybutanoate <-> (R)-3-Hydroxy-3-methyl-2-oxopentanoate
141. D-Citramalate <-> H2O + 2-Methylmaleate
   (R)-2-methylmalate dehydratase (EC 4.2.1.35): Methanocaldococcus jannaschii leuC (P81291), leuD (Q58673)
142. N(omega)-(L-Arginino)succinate <-> L-Arginine + Fumarate
   argininosuccinate lyase (EC 4.3.2.1): Anas platyrhynchos ASL1 (P24057), ASL2 (P24058); Bos taurus ASL (Q3SZJ0); Chlamydomonas reinhardtii ARG7 (P22675); Homo sapiens ASL (P04424); Rattus norvegicus Asl (P20673); Sus scrofa
   inhibitors (-): Citrulline
143. H+ + NADPH + 3-Phospho-D-glyceroyl phosphate <-> D-Glyceraldehyde 3-phosphate + Phosphate + NADP+
   glyceraldehyde-3-phosphate dehydrogenase (NAD(P)+) (phosphorylating) (EC 1.2.1.59): Bacillus subtilis gapB (O34425); Methanothermus fervidus
   glyceraldehyde-3-phosphate dehydrogenase (phosphorylating) (EC 1.2.1.12): Geobacillus stearothermophilus gap (P00362)
   glyceraldehyde-3-phosphate dehydrogenase (NADP+) (phosphorylating) (EC 1.2.1.13): Spinacia oleracea GAPB (P12860), GAPA (P19866); Sulfolobus solfataricus gap (P39460)
   activators (+): ATP
144. 2-Phospho-D-glycerate <-> Phosphoenolpyruvate + H2O
   phosphopyruvate hydratase (EC 4.2.1.11): Actinomyces naeslundii; Bacillus megaterium; Bacillus subtilis eno (P37869); Bos taurus ENO3 (Q3ZC09), ENO1 (Q9XSJ4); Busycon canaliculatum; Canis familiaris Q28226; Entamoeba histolytica ENO (P51555); Escherichia coli eno (P0A6P9); Glycine max Q6RIB7; Homo sapiens ENO1 (P06733), ENO2 (P09104), ENO3 (P13929); Ilyanassa obsoleta; Lactobacillus rhamnosus; Leuconostoc mesenteroides enolA (Q1ET73); Littorina littorea; Macaca mulatta; Mercenaria mercenaria; Mus musculus Eno1 (P17182), Eno2 (P17183); Mytilus edulis; Nucella lapillus; Oncorhynchus keta; Oncorhynchus kisutch; Oryctolagus cuniculus ENO3 (P25704); Planorbis corneus; Plasmodium falciparum ENO (Q27727), ENO (Q8IJN7); Pyrococcus furiosus eno (Q8U477); Rattus norvegicus Eno1 (P04764); Ricinus communis P42896; Saccharomyces cerevisiae ENO1 (P00924), ENO2 (P00925), ERR2 (P0CX11), ERR3 (P42222); Spinacia oleracea eno (Q9LEE0); Streptococcus mutans eno (Q8DTS9); Streptococcus pneumoniae eno (Q97QS2); Streptococcus pyogenes eno (Q5XD01); Streptococcus ratti; Streptococcus salivarius; Streptococcus sanguis A0A024F8D9; Sus scrofa ENO3 (Q1KYT0); Toxoplasma gondii ENO2 (Q9BPL7), ENO1 (Q9UAE6); Trachemys scripta Q9W7L1; Trypanosoma brucei Tb10.70.4740 (Q38BV6); Ustilago maydis UMAG_03356 (A0A0D1E2E4); Xenopus laevis eno1 (P08734); Zymomonas mobilis eno (P33675)
   activators (+): ADP; AMP; Cd2+; Cu2+; Mg2+; Mn2+; Potassium bromide; Zn2+
   inhibitors (-): (E)-Phosphoenol-2-ketobutyrate; (Z)-Phosphoenol-2-ketobutyrate; 1-Hydroxycyclopropane carboxylic acid; 2-Phospho 3-butynoate; 2-Phospho 3-chloro 3-butenoate; 2-Phosphoglycolate; 3-Aminoenolpyruvate 2-phosphate; 3-Chloro 2-phospholactate; ATP; Ca2+; Cd2+; Citrate; Co2+; Cu2+; D-Phospholactate; D-Tartronate semialdehyde phosphate; Diphosphate; Disodium fluorophosphate; F-; I-; Isocitrate; L-Phospholactate; Li+; Mg2+; Mn2+; Na+; NaCl; Ni2+; Nitrate; Perchlorate; Phosphate; Thiocyanate; Zn2+
   cofactors: Co2+; Mg2+; Mn2+; Ni2+; Zn2+
145. D-Ribulose 5-phosphate <-> D-Xylulose 5-phosphate
   ribulose-phosphate 3-epimerase (EC 5.1.3.1): Escherichia coli alsE (P32719); Oryza sativa Os09g0505700 (Q9SE42); Solanum tuberosum Q43843; Spinacia oleracea RPE (Q43157); Streptococcus pyogenes rpe (Q9A1H8)
   cofactors: Co2+; Mn2+; Zn2+
146. 2-Dehydro-3-deoxy-D-arabino-heptonate 7-phosphate <-> Phosphate + 3-Dehydroquinate
   3-dehydroquinate synthase (EC 4.2.3.4): Actinidia chinensis DHQS (U3KRF2); Aspergillus nidulans aromA (P07547); Escherichia coli aroB (P07639); Pyrococcus furiosus aroB (Q8U0A8)
   cofactors: Co2+; NAD+
147. NH3 + Chorismate <-> Pyruvate + H2O + Anthranilate
   anthranilate synthase (EC 4.1.3.27): Arabidopsis thaliana ASA1 (P32068); Catharanthus roseus asa (Q9AW95); Saccharomyces cerevisiae TRP2 (P00899), TRP3 (P00937); Zea mays
   cofactors: Mg2+
148. Chorismate <-> Prephenate
   chorismate mutase (EC 5.4.99.5): Arabidopsis thaliana; Bacillus subtilis aroH (P19080); Escherichia coli pheA (P0A9J8); Methanocaldococcus jannaschii aroQ (Q57696); Mycobacterium tuberculosis Rv1885c (P9WIB9), Rv0948c (P9WIC1); Pseudomonas aeruginosa pchB (Q51507), pheA (Q9HZ67); Solanum tuberosum; Ustilago maydis CMU1 (A0A0D1DWQ2), KWL1 (A0A1D6GNR3); Yersinia pestis pheA2 (Q7CHH5)
   activators (+): Tryptophan
   inhibitors (-): L-Phenylalanine; Phenylalanine; Prephenate; Tyrosine; ZmKWL1; endo-Oxabicyclic diacid
149. L-2-Amino-6-oxoheptanedioate <-> H2O + 2,3,4,5-Tetrahydrodipicolinate
150. H2O + 2-Methylmaleate <-> D-erythro-3-Methylmalate
151. H2O + L-Arginine <-> L-Ornithine + Urea
   arginase (EC 3.5.3.1): Bacillus brevis rocF (Q7M0Z3); Bacillus caldovelox rocF (P53608); Bos taurus ARG1 (Q2KJ64), ARG2 (Q58DL1); Cavia porcellus; Clarias batrachus; Gallus gallus; Genypterus maculatus; Glycine max; Helicobacter pylori HP_1399 (O25949); Homo sapiens ARG1 (P05089), ARG2 (P78540); Macaca fascicularis; Meriones shawi; Mus musculus Arg1 (Q61176); Neurospora crassa aga-1 (P33280); Oryza sativa; Plasmodium falciparum ARG (Q8WPZ7); Rana hexadactyla; Rattus norvegicus Arg2 (O08701), Arg1 (P07824); Saccharomyces cerevisiae CAR1 (P00812); Squalus acanthias; Sus scrofa ARG1 (Q95JC8); Xenopus laevis arg1 (P30759)
   guanidinobutyrase (EC 3.5.3.7): Tinca tinca
   activators (+): Co2+; Mn2+; Ni2+; TGF-beta
   inhibitors (-): (2S)-2-Amino-5-(4,5-dihydro-1H-imidazol-2-ylamino)pentanoic acid; Acetyl hydroxamate; Adenine; Adenosine; Borate; Cytidine; Cytosine; D-Arginine; Diethyl pyrocarbonate; Ethylenediaminetetraacetic acid; Guanidium chloride; Isoleucine; L-Citrulline; L-Isoleucine; L-Leucine; L-Lysine; L-Norvaline; L-Ornithine; L-Proline; L-Valine; Leucine; Lysine; N(omega)-Allyl-L-arginine; N(omega)-Hydroxy-L-arginine; N(omega)-Methoxy-L-arginine; N(omega)-amino-L-Arginine; N(omega)-methyl-L-Arginine; N-(omega)-Hydroxyarginine; N2-Bromoacetyl-L-ornithine; NH4+; Phosphate; Urate; Valine; delta-Guanidinovaleric acid; trans-Cyclohexyl-L-arginine
   cofactors: Mn2+
152. 3-Dehydroquinate <-> H2O + 3-Dehydroshikimate
   3-dehydroquinate dehydratase (EC 4.2.1.10): Aspergillus nidulans aromA (P07547); Escherichia coli aroD (P05194); Neurospora crassa aro-1 (Q8X071); Salmonella typhi aroD (P24670); Streptomyces coelicolor aroQ (P15474)
   inhibitors (-): Acetate; Cl-; D-Tartrate; Succinate
153. NAD+ + 2,3,4,5-Tetrahydrodipicolinate <-> NADH + H+ + L-2,3-Dihydrodipicolinate
   4-hydroxy-tetrahydrodipicolinate reductase (EC 1.17.1.8): Escherichia coli dapB (P04036); Mycobacterium tuberculosis dapB (P9WP23)
   inhibitors (-): Dipicolinic acid
154. NADP+ + 2,3,4,5-Tetrahydrodipicolinate <-> H+ + NADPH + L-2,3-Dihydrodipicolinate
   4-hydroxy-tetrahydrodipicolinate reductase (EC 1.17.1.8): Escherichia coli dapB (P04036); Mycobacterium tuberculosis dapB (P9WP23)
   inhibitors (-): Pyridine 2,6-dicarboxylate
155. 2 ATP + H2O + CO2 + NH3 <-> 2 ADP + Phosphate + Carbamoyl phosphate
   carbamoyl-phosphate synthase (ammonia) (EC 6.3.4.16): Homo sapiens CPS1 (P31327); Rattus norvegicus; Sus scrofa
   carbamoyl-phosphate synthase (glutamine-hydrolysing) (EC 6.3.5.5): Escherichia coli carB (P00968), carA (P0A6F1); Geobacillus stearothermophilus carA (P54324), carB (Q9ZB63)
   activators (+): N-Acetyl-L-glutamate
   cofactors: Mg2+